CTTN-FER-PTK2 complex
Homo sapiens, CORUM

Results suggest that Fer-mediated phosphorylation of specific FAK tyrosine residues may lead to membrane protrusions even in non-adherent conditions.

Functions: regulation of cell morphogenesis
Drugs: Lorlatinib, a tyrosine kinase inhibitor and ROS1 inhibitor, impacts focal adhesion signaling (PMID: 37848034).
Cell line: Huh7 cells
Purification: coimmunoprecipitation
Reference: PMID 19339212

Subunits (3):
- PTK2 (protein tyrosine kinase 2): Focal adhesion kinase 1
- CTTN (cortactin): Src substrate cortactin
- FER (FER tyrosine kinase): Tyrosine-protein kinase Fer
